Carbon fixation in Phaeodactylum tricornutum CCAP 1055/1
Subsystem of iLB1027_lipid, a genome-scale metabolic model of Phaeodactylum tricornutum CCAP 1055/1. It holds 7 reactions and 17 genes.

reaction | equation | compartment | EC | gene rule | PMID
Pyruvate phosphate dikinase | ATP + Phosphate + Pyruvate -> AMP + H+ + Phosphoenolpyruvate + Diphosphate | chloroplast | 2.7.9.1 | PPdK [PHATRDRAFT_21988] | -
Phosphoenolpyruvate carboxylase | CO2 + H2O + Phosphoenolpyruvate -> H+ + Oxaloacetate + Phosphate | chloroplast | - | Phatr3_EG02261 | -
Sedoheptulose 1,7-bisphosphate D-glyceraldehyde-3-phosphate-lyase | Dihydroxyacetone phosphate + D-Erythrose 4-phosphate -> Sedoheptulose 1,7-bisphosphate | chloroplast | 4.1.2.13 | FbaC2 [PHATRDRAFT_22993] or PHATRDRAFT_draft825 or PHATRDRAFT_41423 | -
Sedoheptulose-bisphosphatase | H2O + Sedoheptulose 1,7-bisphosphate -> Phosphate + Sedoheptulose 7-phosphate | chloroplast | 3.1.3.11, 3.1.3.37 | Phatr_9124 | -
Ribulose-bisphosphate carboxylase | CO2 + H2O + D-Ribulose 1,5-bisphosphate -> 2 3-Phospho-D-glycerate + 2 H+ | chloroplast | 4.1.1.39 | YP_874417_AT1 and YP_874418_AT1 | -
Carbonate dehydratase (HCO3 equilibration reaction), irreversible, chloroplast | H+ + Bicarbonate <-> CO2 + H2O | chloroplast | 4.2.1.1 | PHATRDRAFT_35370 or PHATRDRAFT_44526 or PHATRDRAFT_55029 or PHATRDRAFT_51305 or PHATRDRAFT_45443 or PHATRDRAFT_54251 or PHATRDRAFT_42574 | -
HCO3 equilibration reaction | CO2 + H2O <-> H+ + Bicarbonate | mitochondria | 4.2.1.1 | PHATRDRAFT_35304 [Phatr3_EG02042] or PHATRDRAFT_36906 | -

Genes: Phatr3_EG02261, PPdK, FbaC2, PHATRDRAFT_draft825, PHATRDRAFT_41423, Phatr_9124, YP_874417_AT1, YP_874418_AT1, PHATRDRAFT_35370, PHATRDRAFT_44526, PHATRDRAFT_55029, PHATRDRAFT_51305, PHATRDRAFT_45443, PHATRDRAFT_54251, PHATRDRAFT_42574, PHATRDRAFT_35304, PHATRDRAFT_36906